Reaction: UDP + H(+) + indican = UDP-alpha-D-glucose + indoxyl
Mass and charge balanced.
Compounds:
- UDP (MNXM1102128; chebi:58223), C9H11N2O12P2, charge -3, SMILES O=C1C=CN([C@@H]2O[C@H](COP(=O)([O-])OP(=O)([O-])[O-])[C@@H](O)[C@H]2O)C(=O)N1
- H(+) (MNXM1; mnx:PROTON), H, charge 1, SMILES [H+]
- indican (MNXM4620; chebi:16700), C14H17NO6, charge 0, SMILES OC[C@H]1O[C@@H](OC2=CNC3=C2C=CC=C3)[C@H](O)[C@@H](O)[C@@H]1O
- UDP-alpha-D-glucose (MNXM1364019; chebi:58885), C15H22N2O17P2, charge -2, SMILES O=C1C=CN([C@@H]2O[C@H](COP(=O)([O-])OP(=O)([O-])O[C@H]3O[C@H](CO)[C@@H](O)[C@H](O)[C@H]3O)[C@@H](O)[C@H]2O)C(=O)N1
- indoxyl (MNXM1368771; chebi:17840), C8H7NO, charge 0, SMILES OC1=CNC2=CC=CC=C12

The same reaction in each source database:
- KEGG: UDP-glucose + Indoxyl <=> UDP + Indican
- MetaCyc: UDP-alpha-D-glucose + indoxyl => H+ + indican + UDP
- Rhea: indoxyl + UDP-alpha-D-glucose = indican + UDP + H(+)

Names: indoxyl-UDPG glucosyltransferase
EC numbers: 2.4.1.220 (indoxyl-UDPG glucosyltransferase)
Source identifiers: KEGG R06048, MetaCyc 2.4.1.220-RXN, Rhea 12004
MetaNetX MNXR198202
